# Cdkn1c (cyclin dependent kinase inhibitor 1C)

Organism: Mus musculus
Source: PhosphoSitePlus regulatory sites

Modified sites with a known effect (2):
- S19 phosphorylation: TAMERLAsSDTFPVI | function: protein degradation; ubiquitination | process: cell cycle regulation; apoptosis, inhibited; transcription, inhibited | PMID 21791608
- T143 phosphorylation: AEPTPPAtPAPASDL | function: molecular association, regulation | process: cell cycle regulation | protein binding: CDK2 (induced) | note: promotes cell survival upon osmostress | PMID 22569127

Protein type: Cell cycle regulation; Inhibitor; Nuclear receptor co-regulator; Tumor suppressor
UniProt: P49919-2
